Iturelix (USAN/INN)
KEGG drug D04644

Properties:
Formula: C82H108ClN17O14
Exact mass: 1589.7950
Mol weight: 1591.29

Efficacy:
Gonadotropin-releasing hormone receptor antagonist

Targets:
GNRHR

Pathways of the targets:
Neuroactive ligand-receptor interaction (hsa04080)
GnRH signaling pathway (hsa04912)

Classification:
Target-based classification of drugs > G Protein-coupled receptors > Rhodopsin family > Gonadotropin-releasing hormone > GNRHR

Comment:
pituitary hormone-release inhibiting peptide
Reversible inhibition of gonadotropin secretion and subsequent suppression of ovarian and testicular steroid secretion

Cross-references:
CAS: 112568-12-4
PubChem: 47206487
J-GLOBAL: J248.045J
